Natural Compounds for SIRT1-Mediated Oxidative Stress and Neuroinflammation in Stroke: A Potential Therapeutic Target in the Future
Natural Compounds for SIRT1-Mediated Oxidative Stress and Neuroinflammation in Stroke: A Potential Therapeutic Target in the Future. Chaoyou Fang, et al. Oxid Med Cell Longev. 2022;2022:1949718. PMC9467755, F1

The signal pathway of SIRT1-mediated antioxidation in stroke. The picture shows the signal pathway of SIRT1-mediated antioxidation in stroke. In response to oxidative stress after stroke, SIRT1 mainly mediates four molecular modifications, including Nrf2, FOXO, PGC-1α, and MAPT. By deacetylating the major acetylation sites, the level of FOXO, PGC-1α, and Nrf2 is upregulated by SIRT1, while MAPT is downregulated. When the level of FOXO, PGC-1α, and Nrf2 increases, several kinds of antioxidant proteins also correspondingly increase, which further suppress oxidative stress. In addition, the accumulation of abnormal MAPT will be reduced through deacetylating MAPT, thus reducing the damaging effect on cells. Therefore, some drugs or upstream regulators can inhibit oxidative stress by acting on SIRT1, which further exerts neuroprotective effects.
